Pathway figure: ISL effect on TGFB1 induced epithelial-mesenchymal transition (EMT) in human endometrial cancer
Paper: Isoliquiritigenin Reverses Epithelial-Mesenchymal Transition Through Modulation of the TGF-β/Smad Signaling Pathway in Endometrial Cancer. Hsin-Yuan Chen, et al. Cancers (Basel). 2021 Mar;13(6):1236. PMC8001359, Figure 9
Automatic matches of the figure's words to Homo sapiens gene names (unchecked): CDH2, CDH1, TGFB1, SMAD2, SMAD3, SMAD4, ZEB1

Caption: Schematic diagram of ISL effect on TGF-β1 induced epithelial-mesenchymal transition (EMT) in human endometrial cancer. (1) ISL arrests the EMT progress via decreasing cells migration ability. (2,3) ISL reduces p-Smad3 expression and prevents its translocating into the nucleus and subsequent binding with TWIST1/2 (transcription factor) to regulate target gene expression. (4–5) ISL reverses the effect of TGF-β by restoring the loss on the epithelial marker (E-cadherin) and revoking the gain of mesenchymal markers (N-cadherin, vimentin, and α-SMA). Abbreviation: transforming growth factor beta (TGF-β); epithelial–mesenchymal transition (EMT).
